Pparg (MGI:MGI:97747)
GO-CAM causal activity model. Organism: Mus musculus.

Annotated activities:
- Pparg has DNA binding [direct assay: PMID 12037571]
- Pparg has DNA-binding transcription activator activity, RNA polymerase II-specific; input Tlcd3b; occurs in adipocyte [direct assay: PMID 23275342]
- Pparg has DNA-binding transcription factor activity [direct assay: PMID 12037571]
- Pparg has RNA polymerase II cis-regulatory region sequence-specific DNA binding [direct assay: PMID 15681609]
- Pparg has RNA polymerase II cis-regulatory region sequence-specific DNA binding; input Gpd1; occurs in adipocyte [direct assay: PMID 15232616]
- Pparg has RNA polymerase II transcription regulatory region sequence-specific DNA binding [direct assay: PMID 15175325]
- Pparg has WW domain binding [sequence orthology: GO_REF:0000008]
- Pparg has chromatin binding; input Tlcd3b [direct assay: PMID 23275342]
- Pparg has chromatin binding [direct assay: PMID 23775123]
- Pparg has chromatin binding; input Prdm16; occurs in brown adipocyte [direct assay: PMID 23499423]
- Pparg has chromatin binding; input Fabp4 [direct assay: PMID 19066220, PMID 23275342]
- Pparg acts causally upstream of or within long-chain fatty acid transport (occurs in placenta) [mutant phenotype: PMID 17463056]
- Pparg acts causally upstream of or within epithelial cell differentiation (results in acquisition of features of epithelial cell) [genetic interaction: PMID 15687259]
- Pparg acts causally upstream of or within regulation of transcription by RNA polymerase II (input Trarg1) [mutant phenotype: PMID 26629404]
- Pparg acts causally upstream of or within positive regulation of transcription by RNA polymerase II (occurs in brown adipocyte; input Prdm16) [genetic interaction: PMID 23499423]
- Pparg acts causally upstream of or within fat cell differentiation (results in acquisition of features of adipocyte) [genetic interaction, mutant phenotype: PMID 16099986, PMID 19066220]
- Pparg acts causally upstream of or within positive regulation of transcription by RNA polymerase II (part of response to cold) [mutant phenotype: PMID 30862682]
- Pparg acts causally upstream of or within brown fat cell differentiation [direct assay: PMID 18492766]
- Pparg acts causally upstream of or within positive regulation of transcription by RNA polymerase II (occurs in adipocyte; input Adig) [mutant phenotype: PMID 26427354]
- Pparg acts causally upstream of or within placenta development (results in development of extraembryonic component) [mutant phenotype: PMID 17463056]
- Pparg acts causally upstream of or within positive regulation of transcription by RNA polymerase II [direct assay: PMID 12037571, PMID 22226965]
- Pparg acts causally upstream of or within diet induced thermogenesis [mutant phenotype: PMID 24703703]
- Pparg acts causally upstream of or within peroxisome proliferator activated receptor signaling pathway [physical interaction: PMID 17595322]
- Pparg acts causally upstream of or within inflammatory response [author statement supported by traceable reference: PMID 12163159]
- Pparg acts causally upstream of or within fat cell differentiation [direct assay: PMID 10937998, PMID 22226965]
- Pparg acts causally upstream of or within placenta development (results in development of placenta) [mutant phenotype: PMID 17463056]
- Pparg acts causally upstream of or within cold-induced thermogenesis [mutant phenotype: PMID 30862682]
- Pparg acts causally upstream of or within long-chain fatty acid transport (occurs in extraembryonic component) [mutant phenotype: PMID 17463056]
- Pparg acts causally upstream of or within negative regulation of cell population proliferation [mutant phenotype: PMID 12370429]
- Pparg acts causally upstream of or within negative regulation of DNA-templated transcription [mutant phenotype: PMID 15681609]
- Pparg acts causally upstream of or within white fat cell differentiation [direct assay: PMID 18492766]
- Pparg acts causally upstream of or within response to dietary excess [direct assay: PMID 24703703]
- Pparg acts causally upstream of or within fat cell differentiation (results in acquisition of features of white adipocyte) [genetic interaction: PMID 17905753]
- Pparg acts causally upstream of or within obsolete cellular response to organic cyclic compound [direct assay: PMID 12055200]
- Pparg acts causally upstream of or within positive regulation of DNA-templated transcription [direct assay: PMID 15684432]
- Pparg acts causally upstream of or within negative regulation of transcription by RNA polymerase II [direct assay: PMID 8041794]
- Pparg acts causally upstream of or within cellular response to insulin stimulus [mutant phenotype: PMID 26629404]
- Pparg acts causally upstream of or within cellular response to lithium ion [direct assay: PMID 15673614]
- Pparg acts causally upstream of or within regulation of gene expression [mutant phenotype: PMID 24703703]
- Pparg acts causally upstream of or within cell fate commitment [mutant phenotype: PMID 24703703]
- Pparg has nuclear receptor activity [author statement supported by traceable reference: PMID 12163159]
- Pparg has protein binding; input Fam120b [physical interaction: PMID 17595322]
- Pparg has protein binding; input Ncor2 [physical interaction: PMID 15681609]
- Pparg has protein binding; input Sav1 [physical interaction: PMID 22292086]
- Pparg has protein binding [physical interaction: PMID 28930673]
- Pparg has protein binding; input Wwtr1 [physical interaction: PMID 16099986]
Other statements:
- Pparg (located in cytosol) [direct assay: PMID 12163159]
- Pparg (located in nucleus) [direct assay: PMID 21669876]